Organism: Bacillus anthracis (strain A0248)

Sub-pathway: carbamoyl phosphate from L-arginine
Step 2 of 2: Ornithine carbamoyltransferase, gene arcB (BAA_4372), UniProt C3P7R4, EC 2.1.3.3
  carbamoyl phosphate + L-ornithine = L-citrulline + phosphate + H(+) [RHEA:19513]
  Location: Cytoplasm
  Function: Reversibly catalyzes the transfer of the carbamoyl group from carbamoyl phosphate (CP) to the N(epsilon) atom of ornithine (ORN) to produce L-citrulline.
  Evidence for the pathway: by sequence model

Pathway: L-arginine degradation via ADI pathway (amino-acid degradation) in Bacillus anthracis (strain A0248).
